FabR regulon
Shewanella frigidimarina NCIMB 400, RegPrecise 3

Biological process: Fatty acid biosynthesis
Effector: Unsaturated acyl-ACP; Unsaturated acyl-CoA
Regulator family: TetR
Regulator locus tag: Sfri_0124
Regulog: FabR - Shewanellaceae
Regulator type: Transcription factor
Regulation mode: repressor
Size: 7 genes in 6 operons
Method: comparative genomics reconstruction; positions are relative to the first gene's start codon

Regulated operons:
Operon lcfE
  Site: GCGGAACACTTGTAAGCT at -34 (score 4.6)
  lcfE (Sfri_3973): Long-chain-fatty-acid--CoA ligase (EC 6.2.1.3)
Operon plsC-rraB
  Site: AGCGTACATATGTAAACA at -80 (score 4.9)
  plsC (Sfri_3514): 1-acyl-sn-glycerol-3-phosphate acyltransferase (EC 2.3.1.51)
  rraB (Sfri_3513): Ribonuclease E inhibitor RraB
Operon fabR
  Site: AGCGTACAATTGTACGCT at -121 (score 6.2)
  fabR (Sfri_0124): Unsaturated fatty acid biosythesis repressor FabR, TetR family
Operon fabA
  Site: AGCTTACACGTGTTCGCT at -60 (score 6.3)
  fabA (Sfri_2656): 3-hydroxydecanoyl-[acyl-carrier-protein] dehydratase (EC 4.2.1.60)
Operon hylII
  Site: AGCTTACACGTGTTCACC at -94 (score 5.4)
  hylII (Sfri_1873): COG1272: Predicted membrane protein hemolysin III homolog
Operon OLE1
  Site: AGCGTACAATTGTACGCT at -53 (score 6.2)
  OLE1 (Sfri_0123): Fatty acid desaturase (EC 1.14.19.1)
